Transport systems of one family in the Transporter Classification Database (Putative transport proteins).

Uncharacterized protein of 195 aas and 6 TMSs
Example: UP of Candidatus Achromatium palustre
Protein: WP_048397599 - WP_048397599.1 hypothetical protein - Candidatus Achromatium palustre - 6 TMS

Uncharacterized protein of 201 aas and 6 TMSs.
Example: UP of Candidatus Heimdallarchaeota archaeon LC_2 (marine sediment metagenome)
Protein: OLS19050.1 - hypothetical protein HeimC2_42970 - Candidatus Heimdallarchaeota archaeon LC_2 - 4 TMS

Uncharacterized protein of 224 aas and 6 TMSs
Example: UP of Planctomycetaceae bacterium
Protein: OAI46363.1 - hypothetical protein AYO44_02020 - Planctomycetaceae bacterium SCGC AG-212-F19 - 6 TMS

Uncharacterized protein of 236 aas and 6 TMSs in a 2 + 2 + 2 TMS arrangement.
Example: UP of Candidatus Lokiarchaeota archaeon (sediment metagenome)
Protein: TFF98954.1 - hypothetical protein EU541_06165 - Candidatus Lokiarchaeota archaeon - 6 TMS

This is The Uncharacterized Archaeal/Bacterial 6 TMS Protein (UAB6P) Family (TC 9.B.343).